Target: ADAMTS13
Organism: Homo sapiens
Identifier: Q76LX8
Protein name: A disintegrin and metalloproteinase with thrombospondin motifs 13

Regulation collected from pathway and interaction resources:
1. VWF (von Willebrand factor) activates ADAMTS13 [DIP, HINT, HPRD, InnateDB, IntAct, Lit-BM-17, SPIKE, Wang; PMID 18492805, 16221672, 18577516, 25512528, 12775718, 15824096, 17145710]
2. Signalling regulators without a cited paper, each activates ADAMTS13: VWA1 [Wang]
3. EGR1 (Early growth response protein 1) induces transcription of ADAMTS13 [HOCOMOCO, NTNU.Curated, PAZAR, DoRothEA confidence C; PMID 19925787, 22433566]
4. ELK1 (ETS domain-containing protein Elk-1) induces transcription of ADAMTS13 [NTNU.Curated; PMID 22433566]
5. SP1 (Transcription factor Sp1) induces transcription of ADAMTS13 [NTNU.Curated; PMID 19925787]
6. STAT3 (Signal transducer and activator of transcription 3) induces transcription of ADAMTS13 [NTNU.Curated; PMID 22865915]

Intercellular roles and location: ecm, ecm regulator, extracellular, intracellular, receptor, secreted, secreted enzyme, secreted peptidase, transmembrane